MNXR182145: nitrate-inducible formate dehydrogenase

Reaction: phylloquinone + H(+) + formate = phylloquinol + CO2
Mass and charge balanced.
EC numbers: 1.1.5.6 (Transferred entry: 1.17.5.3)

The same reaction in each source database:
- ModelSEED rxn37048 (nitrate-inducible formate dehydrogenase; FDH-N; Fdh-N; FdnGHI; RXN-11237.c.metaexp.2-METHYL-3-PHYTYL-14-NAPHTHOQUINONE_CPD-12831; formate dehydrogenase N; formate dehydrogenase-N; formate:quinone oxidoreductase; nitrate inducible Fdn; nitrate inducible formate dehydrogenase): Formate + H+ + Vitamin K1 = CO2 + Phytonadiol
